Organism: Vibrio shilonii AK1
Source: RegPrecise 3
Regulator type: Transcription factor
Regulation mode: activator (repressor)
Size: 7 genes in 2 operons
Method: comparative genomics reconstruction; positions are relative to the first gene's start codon

Regulated operons:
- copA-copG. Site: ACCTTACCCTTGCGGTAAGGT at -100 (score 5.7). Genes: copA (VSAK1_08868): Copper-translocating P-type ATPase (EC 3.6.3.4); copG (VSAK1_08863): Predicted metal-binding protein.
- VCA0262-cusC-cusB-cusA-cusF. Site: ACCTTCCCCTTAGGGGAGGGT at -56 (score 5.9). Genes: VCA0262 (VSAK1_10308): Conserved hypothetical protein; cusC (VSAK1_10303): Heavy metal RND efflux outer membrane protein, CzcC family; cusB (VSAK1_10298): Cobalt/zinc/cadmium efflux RND transporter, membrane fusion protein, CzcB family; cusA (VSAK1_10293): Cation efflux system protein CusA, transmembrane protein; cusF (VSAK1_10288): putative blue copper protein.

Regulon: CueR regulon
Biological process: Copper resistance
Effector: Copper ion, (Cu+)
Regulator family: MerR
Regulator locus tag: VSAK1_08833
Regulog: CueR - Vibrionales
